AMP biosynthesis via salvage pathway in Methylorubrum extorquens (strain CM4 / NCIMB 13688) (Methylobacterium extorquens)

Class: Purine metabolism

Sub-pathway: AMP from ADP
Step 1 of 1: Adenylate kinase, gene adk (Mchl_2458), UniProt B7L0S9, EC 2.7.4.3
  AMP + ATP = 2 ADP [RHEA:12973]
  Location: Cytoplasm
  Evidence for the pathway: by sequence model

Sub-pathway: AMP from adenine
Step 1 of 1: Adenine phosphoribosyltransferase, gene apt (Mchl_0611), UniProt B7KY35, EC 2.4.2.7
  AMP + diphosphate = 5-phospho-alpha-D-ribose 1-diphosphate + adenine [RHEA:16609]
  Location: Cytoplasm
  Function: Catalyzes a salvage reaction resulting in the formation of AMP, that is energically less costly than de novo synthesis.
  Evidence for the pathway: by sequence model
